2,5-hexanedione (cpd32099) in ModelSEED biochemistry

formula C6H10O2, charge 0, mass 114.144; SMILES CC(=O)CCC(C)=O; InChIKey OJVAMHKKJGICOG-UHFFFAOYSA-N

Synonyms: 1,2-Diacetylethane; 2,5-Diketohexane; 2,5-Hexadione; Acetonyl acetone; CH3COCH2CH2COCH3; NSC 7621; acetonylacetone; alpha,beta-Diacetylethane

MetaCyc CPD-15521; ChEBI 85014

Formed in:
- 2 NADP + (2S,5S)-hexane-2,5-diol <=> 2 NADPH + 2 H+ + 2,5-hexanedione (rxn44090)
Consumed in:
- 2 NADPH + 2 H+ + 2,5-hexanedione <=> 2 NADP + (2R,5R)-hexanediol (rxn56471)